MNXR173840: pentalen-13-ol,NADPH:oxygen 13-oxidoreductase

Reaction: H(+) + pentalen-13-ol + O2 + NADPH = NADP(+) + pentalen-13-al + 2 H2O
Mass and charge balanced.
Compounds:
- H(+) (MNXM1; mnx:PROTON), H, charge 1, SMILES [H+]
- pentalen-13-ol (MNXM733311; chebi:63243), C15H24O, charge 0, SMILES C[C@@H]1CC[C@H]2C(CO)=C[C@@H]3CC(C)(C)C[C@@]132
- O2 (MNXM735438; chebi:15379), O2, charge 0, SMILES O=O
- NADPH (MNXM738702; chebi:57783), C21H26N7O17P3, charge -4, SMILES NC(=O)C1=CN([C@@H]2O[C@H](COP(=O)([O-])OP(=O)([O-])OC[C@H]3O[C@@H](N4C=NC5=C4N=CN=C5N)[C@H](OP(=O)([O-])[O-])[C@@H]3O)[C@@H](O)[C@H]2O)C=CC1
- NADP(+) (MNXM5; chebi:58349), C21H25N7O17P3, charge -3, SMILES NC(=O)C1=CC=C[N+]([C@@H]2O[C@H](COP(=O)([O-])OP(=O)([O-])OC[C@H]3O[C@@H](N4C=NC5=C4N=CN=C5N)[C@H](OP(=O)([O-])[O-])[C@@H]3O)[C@@H](O)[C@H]2O)=C1
- pentalen-13-al (MNXM733307; chebi:63244), C15H22O, charge 0, SMILES C[C@@H]1CC[C@H]2C(C=O)=C[C@@H]3CC(C)(C)C[C@@]132
- H2O (WATER; mnx:WATER), H2O, charge 0, SMILES [H]O[H]
EC numbers: 1.14.13.133 (Transferred entry: 1.14.15.32)

The same reaction in each source database:
- ModelSEED rxn16654 (pentalen-13-ol,NADPH:oxygen 13-oxidoreductase; PtlI; R09813; pentalen-13-ol oxygenase; pentalenene,NADPH:oxygen 13-oxidoreductase): NADPH + O2 + H+ + Pentalen-13-ol = 2 H2O + NADP + Pentalen-13-al
